Set: RUBIN_LBD38OX-N/WT-N_DN
Species: Arabidopsis thaliana
Database: PlantGSEA
Description: Down-regulated by LBD38OX -N vs. WT -N (Dataset 1 PubmedID:19933203)
Collection: Literature

Genes (275):
AAE16, AAT1, AATP1, ABCB12, ACD6, AGP5, AIG1, AIR12, ALD1, ANK, AOX1D, APL3, ARCK1, ASPGB1, AT1G03400, AT1G03495, AT1G08050, AT1G10340, AT1G13470, AT1G13750, AT1G14780, AT1G15790, AT1G17310, AT1G17960, AT1G21520,
AT1G22160, AT1G23390, AT1G24140, AT1G26290, AT1G26390, AT1G28570, AT1G29020, AT1G31550, AT1G34750, AT1G35710, AT1G49750, AT1G51620, AT1G56150, AT1G56710, AT1G57630, AT1G63530, AT1G64360, AT1G64590, AT1G65500, AT1G66090, AT1G66880, AT1G66920, AT1G68620, AT1G70270, AT1G73530,
AT1G74440, AT1G76350, AT1G76960, AT1G78020, AT1G78410, AT1G78780, AT2G04070, AT2G17500, AT2G18690, AT2G21640, AT2G25625, AT2G29070, AT2G29670, AT2G30550, AT2G30670, AT2G32140, AT2G32150, AT2G32160, AT2G32190, AT2G32560, AT2G33830, AT2G39210, AT2G41730, AT2G47880, AT3G03150,
AT3G03870, AT3G04210, AT3G08870, AT3G10320, AT3G11580, AT3G13130, AT3G13950, AT3G19970, AT3G21080, AT3G22060, AT3G22910, AT3G26510, AT3G28510, AT3G28540, AT3G28580, AT3G29240, AT3G44620, AT3G47090, AT3G47480, AT3G47540, AT3G48080, AT3G48640, AT3G51330, AT3G51660, AT3G55890,
AT3G57460, AT3G57950, AT3G60420, AT3G60470, AT3G62960, AT4G00700, AT4G01390, AT4G03450, AT4G04750, AT4G05590, AT4G10500, AT4G11900, AT4G14090, AT4G17670, AT4G23610, AT4G26950, AT4G28350, AT4G28570, AT4G31875, AT4G32950, AT4G33040, AT4G33070, AT4G33720, AT4G37290, AT4G38340,
AT4G38560, AT4G39670, AT5G02230, AT5G02420, AT5G02580, AT5G03350, AT5G10760, AT5G11930, AT5G15180, AT5G22530, AT5G22555, AT5G23240, AT5G24210, AT5G25260, AT5G25440, AT5G38900, AT5G38910, AT5G39110, AT5G39520, AT5G39670, AT5G41740, AT5G42250, AT5G45000, AT5G46960, AT5G48175,
AT5G48370, AT5G52390, AT5G52740, AT5G52810, AT5G55050, AT5G57610, AT5G59000, AT5G59490, AT5G59670, AT5G60280, AT5G60800, AT5MAT, ATGLR1.2, BAM1, BCAT7, BCS1, BG3, BGAL4, BGL2, BIP3, BOR5, CA1, CA2, CBP60G, CDA1,
CEP1, CHI, CIPK17, CRK14, CRK24, CRK36, CRK37, CRK4, CRK6, CRK7, CYP71B23, CYP71B24, CYP71B28, CYP71B3, CYP72A14, DAR3, DIN2, DIR5, DMP1, DMR6, DREB19, DYL1, EDS5, ERF71, ESL1,
EULS3, FAR4, FBA5, FMO1, FRK1, G-TMT, GGT4, GLN1;4, GRX480, GSTL1, HR4, HWI1, LBD41, LECRKA4.1, LOG1, LOG5, LOX2, LSU1, LSU2, LURP1, MDP40, MGDC, NF-YA10, NIA1, NIMIN1,
NRT1.1, PAD3, PAD4, PAP1, PAP12, PBS3, PCC1, PCR2, PGDH, PNP-A, PPDK, PR1, PR5, PUP1, RDR1, RLK1, SAG13, SARD1, SDR3, SDR4, SNRK2-8, SOBIR1, SR34, SRG1, STR18,
SUFE2, SWEET12, SWEET13, SWEET4, TAT3, TGA7, TPPD, UF3GT, UGT73D1, UGT74E2, UGT85A1, UMAMIT10, VSR6, WAK1, WAK3, WR3, WRKY38, WRKY54, WRKY59, WRKY70, WRKY75, XBAT34, XTH10, YLS9, ZIP11
